aerobic respiration I (cytochrome c)

Organism: Arabidopsis thaliana
Source: AraCyc 15.0

Reactions in order:
1. NADH [in] + 5 H+ [in] + a ubiquinone <=> 4 H+ [out] + NAD+ [in] + an ubiquinol (EC 1.6.5.3; NADH-DEHYDROG-A-RXN; location: inner membrane (sensu Gram-negative Bacteria))
   enzyme: NADH:ubiquinone reductase (H+-translocating), encoded by AT1G49140.1, ATCG00890.1, AT3G12260.1, AT3G03100.1, ATCG01100.1, ATMG01275.1, AT1G67350.1, NAD9 (ATMG00070.1), AT2G42310.1, AT3G48680.1, AT2G47690.1, NAD7 (ATMG00510.1), AT4G20150.1, ATCG01250.1, AT4G26965.1, AT1G79010.1, AT5G08530.1, AT2G27730.1, AT1G47260.1, AT5G04750.1, AT3G08610.1, AT2G07689.1, AT1G70760.1, AT5G37510.2, AT3G57785.1, AT5G66510.2, AT4G16450.1, AT3G47930.1, AT5G52840.1, AT3G62790.1, AT5G67590.1, AT4G02580.1, AT3G27890.1, ATCG01050.1, AT5G11770.1, AT2G07751.1, AT2G31490.1, AT1G16700.1, AT1G19580.1, AT2G33220.1, AT4G28005.1, AT2G07785.1, ATCG00430.1, AT2G02050.1, AT5G63510.2; evidence: computational
   enzyme: NADH dehydrogenase, encoded by ATMG00990.1, ATMG00580.1, ATMG00650.1, ATCG00440.1, ATMG00270.1
   enzyme: NADH dehydrogenase (ubiquinone), encoded by ATCG00420.1; evidence: author statement
   enzyme: NADH-ubiquinone oxidoreductase, encoded by AT5G37510.2 + AT5G08530.1 + AT2G20360.1 + AT4G02580.1 + AT1G79010.1 + AT5G11770.1 + AT5G67590.1 + AT2G33220.1 + AT3G03100.1 + AT3G12260.1 + AT2G02050.1 + AT4G16450.1 + AT2G47690.1 + AT3G08610.1 + AT5G52840.1 + NAD9 (ATMG00070.1) + AT1G49140.1 + NAD7 (ATMG00510.1) + NAD5c (ATMG00060.1) + NAD5b (ATMG00665.1) + NAD5a (ATMG00513.1) + NAD1b (ATMG00516.1) + NAD1a (ATMG01120.1) + AT5G66510.2 + AT1G47260.1 + AT3G48680.1 + AT5G63510.2 + AT3G57785.1 + AT2G42310.1 + AT2G27730.1 + AT2G31490.1 + AT4G20150.1; located in mitochondrial membrane; evidence: experimental
   enzyme: NADH dehydrogenase (ubiquinone), encoded by ATMG01320.1, ATMG00285.1; evidence: author statement, PMID 8737990
   enzyme: NADPH dehydrogenase, encoded by ATCG01090.1, ATCG01080.1
   enzyme: NADH:ubiquinone oxidoreductase (H+-transporting), encoded by AT2G33220.2; evidence: computational
2. an ubiquinol + 2 oxidized c-type cytochrome [out] => 2 H+ [out] + a ubiquinone + 2 reduced c-type cytochrome [out] (EC 1.10.2.2; 1.10.2.2-RXN)
   enzyme: cytochrome c reductase, encoded by AT2G07727.1 + AT5G13440.1; located in mitochondrial membrane; evidence: experimental
   enzyme: ubiquinol-cytochrome-c reductase<p, encoded by AT3G16480.1, AT3G27240.1, AT5G13430.1, AT1G51980.1, AT3G02090.2; evidence: computational
   enzyme: AT5G40810.1, gene not recorded; evidence: computational
   enzyme: ubiquinol-cytochrome-c reductase, encoded by ATMG00220.1; evidence: author statement
3. oxygen [in] + 8 H+ [in] + 4 reduced c-type cytochrome [out] => 4 H+ [out] + 2 H2O [in] + 4 oxidized c-type cytochrome [out] (EC 1.9.3.1; CYTOCHROME-C-OXIDASE-RXN)
   enzyme: cytochrome-c oxidase, encoded by AT2G07687.1, AT1G32710.1, AT2G07695.1, AT1G22450.1, AT4G28060.1, AT5G57815.1, AT1G52710.1; evidence: computational
   enzyme: cytochrome-c oxidase, encoded by COXVc (AT2G47380.1), COXVb (AT1G80230.1) + COXVb (AT3G15640.1), COX2 (ATMG00160.1); located in mitochondrial membrane; evidence: computational
   enzyme: cytochrome c oxidase, encoded by COX1 (ATMG01360.1) + COX2 (ATMG00160.1) + COX3 (ATMG00730.1) + COXVb (AT1G80230.1) + COXVb (AT3G15640.1) + COXVc (AT2G47380.1) + COXVIa (AT4G37830.1); located in mitochondrial membrane; evidence: experimental
   enzyme: cytochrome c oxidase, encoded by AT4G37830.3; evidence: computational
   enzyme: cytochrome-c oxidase, encoded by ATMG01280.1; evidence: author statement
4. succinate [in] + a ubiquinone => an ubiquinol + fumarate [in] (EC 1.3.5.1; SUCCINATE-DEHYDROGENASE-UBIQUINONE-RXN; location: mitochondrial lumen)
   enzyme: succinate dehydrogenase (ubiquinone), encoded by SDH2-2 (AT5G40650.1), SDH1-1 (AT5G66760.1); evidence: computational
   enzyme: succinate dehydrogenase (ubiquinone), encoded by SDH6 (AT1G08480.1), SDH8 (AT2G46390.1), SDH5 (AT1G47420.1), SDH7A (AT3G47833.1); located in mitochondrial membrane; evidence: computational
   enzyme: succinate:ubiquinone oxidoreductase, encoded by SDH1-1 (AT5G66760.1) + SDH2-2 (AT5G40650.1) + SDH3-2 (AT4G32210.1) + SDH4 (AT2G46505.1) + SDH5 (AT1G47420.1) + SDH6 (AT1G08480.1) + SDH7A (AT3G47833.1) + SDH8 (AT2G46390.1); activated by an ubiquinol, ATP; inhibited by oxaloacetate, thenoyl trifluoro acetone; located in mitochondrial inner membrane; evidence: experimental, PMID 12374303
   enzyme: succinate dehydrogenase (ubiquinone), encoded by SDH4 (AT2G46505.1), SDH2-1 (AT3G27380.1), SDH2-3 (AT5G65165.1); evidence: curator inference
   enzyme: succinate dehydrogenase (ubiquinone), encoded by SDH7B (AT5G62575.2); located in mitochondrial inner membrane; evidence: computational
   enzyme: succinate:quinone oxidoreductase, encoded by AT4G32208.1; evidence: computational
   enzyme: succinate dehydrogenase, encoded by SDH3-1 (AT5G09600.1); evidence: experimental, PMID 15604729
   enzyme: succinate dehydrogenase, encoded by SDH1-2 (AT2G18450.1), SDH3-2 (AT4G32210.1); evidence: curator inference

Genes (95): AT1G49140, ndhB, AT3G12260, AT3G03100, ndhA, ATMG01275, AT2G07751, nad4, ndhJ, AT1G67350, EMB1467, CI51, AT2G20360, AT4G02580, AT1G79010, AT5G11770, FRO1, AT2G33220, AT2G02050, AT4G16450, AT2G47690, AT3G08610, AT5G52840, NAD9, nad7, NAD5c, NAD5b, NAD5a, NAD1b, NAD1a, GAMMA CA3, GAMMA CA2, GAMMA CAL2, GAMMA CAL1, AT3G57785, AT2G42310, AT2G27730, AT2G31490, AT4G20150, ATMG01320, ndhI, AT4G26965, ATMG00285, AT5G04750, AT2G07689, NdhL, ndhG, GLDH, nad4L, AT3G62790, NQR, ndhD, ndhC, AT1G16700, GAMMA CA1, AT4G28005, AT2G07785, nad6, ndhK, AT2G07727, AT5G13440, MPPalpha, AT3G27240, AT5G13430, AT1G51980, MPPBETA, ATMG00220, AT2G07687, AT2G47380, cox1, cox2, COX3, AT1G80230, AT3G15640, AT4G37830, AT1G32710, AT2G07695, COX6B, ATMG01280, AT4G28060, AT5G57815, AT1G52710, SDH2-2, SDH6, SDH1-1, SDH3-2, SDH4, SDH5, SDH7, SDH8, AT4G32208, SDH3-1, SDH1-2, SDH2-1, SDH2-3

Identifier: PWY-3781
Synonyms: aerobic respiration -- electron donor II
Pathway class: Aerobic Respiration; Electron Transfer
Evidence: experimental

Summary:
NADH and FADH2 are formed in the glycolytic and TCA cycles. Each of these energy-rich molecules has a pair of electrons with high transfer potential. The free energy liberated during transfer of those electrons can be used for synthesizing ATP. This electron transfer is performed by a series of four large electron carriers complexes also known as complex I-IV (electron transport chain or respiratory chain), present in the inner mitochondrial membrane. These complexes facilitate the passage of electrons from lower to higher redox potentials. Of those complexes, complex I and II are involved in the oxidation of NADH and FADH2. The flow of electrons resulting from this oxidation causes protons to be pumped from the matrix side to the intermembrane space. This flow generates a proton-motive force composed of a pH gradient and a membrane potential. Those protons flow back into the matrix through various routes. Particularly, protons flow back through the ATP-synthesizing complex embedded in the mitochondrial membrane leading to the synthesis of ATP. Aerobic respiration combines the transport of electrons resulting from the oxidation of NADH and FADH2, paralleled with the creation of a proton gradient and accompanying membrane potential, leading to the synthesis of ATP.
